PCDHGB3
Organism: Homo sapiens
Protein name: Protocadherin gamma-B3

Ligands in cell-cell communication lists:
1. PCDHA10 (Protocadherin alpha-10): listed by NicheNet v2
2. PCDHA2 (Protocadherin alpha-2): listed by NicheNet v2
3. PCDHGB3 (Protocadherin gamma-B3): listed by CellChatDB v2; PCDH signalling; cell-cell contact; PMID 35253643, 32694982